MNXR193832: reaction in the MetaNetX namespace

Reaction: phytochelatin 3 + arsenous acid = arsenic-phytochelatin 3 + 3 H(+) + 3 H2O
Mass and charge balanced.

The same reaction in each source database:
- MetaCyc RXN-22340: arsenous acid + phytochelatin 3 => arsenic-phytochelatin 3 + 3 H2O
